One subsystem of iCHOv1_DG44, a genome-scale metabolic model of Cricetulus griseus: 1 reaction.
The model file names no subsystems; reactions are grouped by the subsystem or pathway that their identifiers have in BiGG, VMH, KEGG or MetaCyc, so a group may be only a fragment of its pathway.

- O2 + L-Phenylalanine + Tetrahydrobiopterin => 6,7-Dihydrobiopterin + H2O + L-Tyrosine in the cytosol. L-Phenylalanine,tetrahydrobiopterin:oxygen oxidoreductase (4-hydroxylating) Phenylalanine, tyrosine and tryptophan biosynthesis EC:1.14.16.1 (EC 1.14.16.4), no gene assigned.

Subsystem: Homogentisate Pathway